Organism: Bacillus subtilis 168
Source: SubtiWiki

Genes in order:
1. sigW (BSU_01730): RNA polymerase ECF-type sigma factor SigW
2. rsiW (BSU_01740): anti-SigW

Repressed by: abrB
Sigma factor: sigW

Operon: sigW to rsiW operon
